disease resistance protein
KEGG ortholog K13471
Symbol: CF5

Pathways
Plant-pathogen interaction (map04626)

References
Dixon MS et al. The tomato Cf-2 disease resistance locus comprises two functional genes encoding leucine-rich repeat proteins. Cell 84:451-9 (1996) PMID:8608599
Dixon MS et al. The tomato Cf-5 disease resistance gene and six homologs show pronounced allelic variation in leucine-rich repeat copy number. Plant Cell 10:1915-25 (1998) PMID:9811798
